MNXR159422: 2-lysophosphatidylethanolamine O-acyl transferase (16:0/14:0)

Reaction: Phosphatidylethanolamine(16:0/14:0) + CoA = tetradecanoyl-CoA + 1-hexadecanoyl-sn-glycero-3-phosphoethanolamine
Not balanced or not checked.
Compounds:
- Phosphatidylethanolamine(16:0/14:0) (MNXM1093845; biggM:pe160140)
- CoA (MNXM727276; chebi:57287), C21H32N7O16P3S, charge -4, SMILES CC(C)(COP(=O)([O-])OP(=O)([O-])OC[C@H]1O[C@@H](N2C=NC3=C2N=CN=C3N)[C@H](O)[C@@H]1OP(=O)([O-])[O-])[C@@H](O)C(=O)NCCC(=O)NCCS
- tetradecanoyl-CoA (MNXM1104283; chebi:57385), C35H58N7O17P3S, charge -4, SMILES CCCCCCCCCCCCCC(=O)SCCNC(=O)CCNC(=O)[C@H](O)C(C)(C)COP(=O)([O-])OP(=O)([O-])OC[C@H]1O[C@@H](N2C=NC3=C2N=CN=C3N)[C@H](O)[C@@H]1OP(=O)([O-])[O-]
- 1-hexadecanoyl-sn-glycero-3-phosphoethanolamine (MNXM32511; chebi:73004), C21H44NO7P, charge 0, SMILES CCCCCCCCCCCCCCCC(=O)OC[C@@H](O)COP(=O)([O-])OCC[NH3+]

The same reaction in each source database:
- BiGG LPEAT_PALM_MYRS_sn2_c (2-lysophosphatidylethanolamine O-acyl transferase (16:0/14:0)): Coenzyme A + Phosphatidylethanolamine(16:0/14:0) = Tetradecanoyl-CoA (n-C14:0CoA) + 1-Acyl-sn-glycero-3-phosphoethanolamine (n-C16:0)
